antitoxin MazE
KEGG ortholog K07172
Symbol: mazE, chpAI

[Functional classification]
* KEGG Orthology (KO) > Brite Hierarchies > Protein families: signaling and cellular processes > Prokaryotic defense system
* Prokaryotic defense system > Toxin-antitoxin system (TA system) > Type II TA system > MazF-MazE

[Genes in model organisms]
* Escherichia coli K-12 MG1655: mazE

[Cross-references]
* COG: COG2336
* GO: 0097351

[References]
* Kolodkin-Gal I et al. A differential effect of E. coli toxin-antitoxin systems on cell death in liquid media and biofilm formation. PLoS One 4:e6785 (2009) doi:10.1371/journal.pone.0006785
